Reactions and enzymes of one metabolic pathway
1. dTTP + alpha-D-glucose 1-phosphate = diphosphate + dTDP-alpha-D-glucose
   enzyme: glucose-1-phosphate thymidylyltransferase (EC 2.7.7.24) [Escherichia coli K-12 rfbA, rffH; Bacillus subtilis subsp. subtilis str. 168 rmlA]; UTP-monosaccharide-1-phosphate uridylyltransferase (EC 2.7.7.64) [Arabidopsis thaliana USP]; UTP-glucose-1-phosphate uridylyltransferase (EC 2.7.7.9) [Homo sapiens UGP2; Mus musculus Ugp2; Saccharomyces cerevisiae S288C UGP1, YHL012W; Escherichia coli K-12 galF, galU; Arabidopsis thaliana GLCNAC1PUT2, UGP1, UGP2, UGP3; Bacillus subtilis subsp. subtilis str. 168 gtaB, yngB, ytdA]
   note: natural substrates
   ids: KEGG R02328; MetaCyc DTDPGLUCOSEPP-RXN; SABIO-RK 2281,8935; BRENDA BR47871,BS426212
2. dTDP-4-oxo-5-C-methyl-L-rhamnose + NADH + H+ <=> dTDP-5-dimethyl-L-lyxose + NAD+
   enzyme:  (EC 1.1.1)
   note: natural substrates
   ids: MetaCyc RXN-14668
3. S-adenosyl-L-methionine + dTDP-4-dehydro-beta-L-rhamnose = dTDP-4-dehydro-5-methyl-beta-L-rhamnose + S-adenosyl-L-homocysteine + H+
   enzyme:  (EC 2.1.1)
   note: natural substrates
   ids: MetaCyc RXN-14667
4. dTDP-alpha-D-glucose = dTDP-4-dehydro-6-deoxy-alpha-D-glucose + H2O
   enzyme: dTDP-glucose 4,6-dehydratase (EC 4.2.1.46) [Escherichia coli K-12 rfbB, rffG; Bacillus subtilis subsp. subtilis str. 168 rfbB]; UDP-glucose 4,6-dehydratase (EC 4.2.1.76) [Homo sapiens TGDS; Mus musculus Tgds; Arabidopsis thaliana RHM1, RHM2, RHM3]
   note: natural substrates
   ids: KEGG R06513; MetaCyc DTDPGLUCDEHYDRAT-RXN; SABIO-RK 2648,8948; BRENDA BR425
5. dTDP-4-dehydro-6-deoxy-alpha-D-glucose = dTDP-4-dehydro-beta-L-rhamnose
   enzyme: dTDP-4-dehydrorhamnose 3,5-epimerase (EC 5.1.3.13) [Escherichia coli K-12 rfbC; Arabidopsis thaliana NRS/ER]
   note: natural substrates
   ids: KEGG R06514; MetaCyc DTDPDEHYDRHAMEPIM-RXN; SABIO-RK 2651; BRENDA BR188,BS368619
Gene names in square brackets are Swiss-Prot proteins with that EC number.

Pathway: dTDP-4-O-demethyl-beta-L-noviose biosynthesis (MetaCyc pathway; reactions matched in BKMS-react)